Pathway: lipopolysaccharide biosynthesis
Organism: Francisella philomiragia subsp. philomiragia (strain ATCC 25017 / CCUG 19701 / FSC 153 / O#319-036)

Class: Bacterial outer membrane biogenesis

Member: 2-dehydro-3-deoxyphosphooctonate aldolase, gene kdsA (Fphi_0230), UniProt B0TZ07, EC 2.5.1.55
  D-arabinose 5-phosphate + phosphoenolpyruvate + H2O = 3-deoxy-alpha-D-manno-2-octulosonate-8-phosphate + phosphate [RHEA:14053]
  Location: Cytoplasm
  Evidence for the pathway: by sequence model
Member: 3-deoxy-manno-octulosonate cytidylyltransferase, gene kdsB (Fphi_1861), UniProt B0U168, EC 2.7.7.38
  3-deoxy-alpha-D-manno-oct-2-ulosonate + CTP = CMP-3-deoxy-beta-D-manno-octulosonate + diphosphate [RHEA:23448]
  Location: Cytoplasm
  Function: Activates KDO (a required 8-carbon sugar) for incorporation into bacterial lipopolysaccharide in Gram-negative bacteria.
  Evidence for the pathway: by sequence model
